IFN pathway in response to virus infection at 24 hpi
Insights into Human Astrocyte Response to H5N1 Infection by Microarray Analysis. Xian Lin, et al. Viruses. 2015 May;7(5):2618-2640. PMC4452922, F7

IFN pathway in response to virus infection at 24 hpi. DE genes were submitted to IPA, and IFN pathway in response to virus infection at 24 hpi was constructed. The size and color of nodes reflect the degree of expression difference between control and H5N1 infection. Nodes in red color indicate upregulated genes; Nodes in white color indicate insignificantly changed genes.

Possible Homo sapiens genes, matched automatically to the figure's text: IFNG, PIAS1, IRF9, BAX, PSMB8, IRF1
Possible Mus musculus genes, matched automatically to the figure's text: Ifng, Tyk2, Pias1, Stat1, Irf9, Bax, Psmb8, Irf1
